Caption: The biosynthetic pathway of mycolyl arabinogalactan. The polymer is formed on decaprenyl phosphate as shown. The order of the later events is not yet known; the ligation to peptidoglycan is shown as the last step. However, the arabinan and mycolates or just the mycolates may be added after ligation to peptidoglycan. The addition of the succinyl residue is not shown and the addition of the GalNH2 residue as shown in the figure is, in fact, speculative.
Paper: Targeting the Formation of the Cell Wall Core of M. tuberculosis. Clifton E. Barry, et al. Infect Disord Drug Targets. ;7(2):182-202. PMC4747060, F4
Pathway figure: Biosynthetic pathway of mycolyl arabinogalactan
